Organism: Homo sapiens
Source: DisGeNet, disease

Members (2):
- CFAP418, DRAM2

Category: Retinal dystrophy with early macular involvement